Regulated entity: HVCN1
Type: protein
Organism: Homo sapiens
Identifier: Q96D96
Protein name: Voltage-gated hydrogen channel 1

Curated causal relations that act on it:
- PRKCD (Protein kinase C delta type) up-regulates the activity of HVCN1 by phosphorylation at Thr10 (TWDEKAVtRRAKVAP).
  Evidence (PMID 25425665; Homo sapiens; done): HVCN1S is phosphorylated more by PKC-δ than HVCN1L. PKC-δ in vitro kinase assay showing phosphorylation of HVCN1